SynGO synapse annotation of Igsf8
GO-CAM causal activity model. Organism: Rattus norvegicus.
Rationale: Figure 1, 2. Mass-spectrometry and western-blot analyses of FACS-enriched mossy fiber synaptosomes from mouse brain show IgSF8 is enriched. Figure 4c. Subcellular fractionations of whole rat brains which enrichment of IgSF8 in presynaptic subfraction, similar to synaptophysin, as opposed to PSD fraction (like PSD95). Figure 4e, S4. Confocal microscopy suggests punctated staining at synapses. While the microscopy evidence by itself lacks the resolution to localize IgSF8 to the presynapse, taking the subcellular fractionation data into account we agree with the author's conclusion of presynaptic localization. From discussion section; "Synapse type-specific proteome profiling and cell-surface protein interactome screening uncovered IgSF8 as an uncharacterized neuronal receptor for the ECM protein TenR at the mossy fiber synapse." Based on the membrane topology of the protein, Figure 4a, "integral component of ... membrane" ontology term was selected.. Experimental description: "For the preparation of P2 crude synaptosome extracts, ten P21-22 rat brains were homogenized in homogenization buffer (4 mM Hepes pH 7.4, 0.32 M sucrose, and protease inhibitors) using a Dounce homogenizer" antibody; goat anti-IgSF8 (1:500; R&D Systems)
Gene products: Igsf8

Annotated activities:
1. activity of Igsf8 [PMID 33057002]
   occurs in: presynaptic membrane (part of hippocampal mossy fiber to CA3 synapse) [PMID 33057002]